Cplx1 (MGI:MGI:104727)
Organism: Mus musculus
Type: Gene Ontology causal activity model

Annotated activities:
- Cplx1 has syntaxin-1 binding [PMID 7553862]
Other statements:
- Cplx1 (located in dendrite) [PMID 7553862]
- Cplx1 (located in neuronal cell body) [PMID 7553862]
- Cplx1 (located in synapse) [PMID 7553862]
- Cplx1 (part of synaptobrevin 2-SNAP-25-syntaxin-1a-complexin I complex) [PMID 7553862]